MNXR186949: reaction in the MetaNetX namespace

Reaction: a reduced two electron carrier (MNXM36) + thiophene-2-carbonyl-CoA (MNXM4846) + O2 (MNXM735438) = Acceptor (MNXM8975) + H2O (WATER)
Not balanced or not checked.
Compounds:
- a reduced two electron carrier (MNXM36; metacycM:Donor-H2), H4*, charge 0, SMILES [H][*]([H])([H])[H]
- thiophene-2-carbonyl-CoA (MNXM4846; chebi:57395), C26H34N7O17P3S2, charge -4, SMILES CC(C)(COP(=O)([O-])OP(=O)([O-])OC[C@H]1O[C@@H](N2C=NC3=C2N=CN=C3N)[C@H](O)[C@@H]1OP(=O)([O-])[O-])[C@@H](O)C(=O)NCCC(=O)NCCSC(=O)C1=CC=CS1
- O2 (MNXM735438; chebi:15379), O2, charge 0, SMILES O=O
- Acceptor (MNXM8975; keggC:C00028)
- H2O (WATER; mnx:WATER), H2O, charge 0, SMILES [H]O[H]

The same reaction in each source database:
- ModelSEED rxn46579: O2 + Thiophene-2-carbonyl-CoA + Donor-H2 = H2O + H+ + Acceptor
